SBML model, repository Pikarz/reactome-sim: IPs transport between nucleus and ER lumen

Publication: PMID 9923613
Annotated as: Reactome R-HSA-1855192, GO:0033271

Inositol phosphate IP6 is imported to the endoplasmic reticulum (ER) lumen from the nucleus (Caffrey et al. 1999). The molecular details of these transport processes remain uncertain.

Compartments: endoplasmic reticulum lumen GO:0005788; nucleoplasm GO:0005654

Species
- IP6 [endoplasmic reticulum lumen]: symbol species_2024018; Reactome R-ALL-2024018. Derived from a Reactome SimpleEntity. This is a small compound
- IP6 [nucleoplasm]: symbol species_2023929; Reactome R-ALL-2023929. Derived from a Reactome SimpleEntity. This is a small compound

Reactions
1. IP6 transports from the nucleus to the ER lumen: IP6 [nucleoplasm] => IP6 [endoplasmic reticulum lumen]
   rate = lambda_1 * species_2023929^1
   Reactome R-HSA-1855187, GO:0051169, PMID 9923613
   Inositol 1,2,3,4,5,6-hexakisphosphate (IP6) translocates from the nucleus to the endoplasmic reticulum (ER) lumen (Caffrey et al. 1999).
2. reaction_output_degradation: IP6 [endoplasmic reticulum lumen] => (nothing)
   rate = K_out * species_2024018
3. reaction_input: (nothing) => IP6 [nucleoplasm]
   rate = K_in

Rules and equations
- K_in = 10^log_K_in
- K_out = 10^log_K_out
- lambda_1 = 10^log_lambda_1
- d(y_2024018)/dt = (species_2024018 - y_2024018) / (time + epsilon)
- d(y2_2024018)/dt = (species_2024018^2 - y2_2024018) / (time + epsilon)
- d(y_2023929)/dt = (species_2023929 - y_2023929) / (time + epsilon)
- d(y2_2023929)/dt = (species_2023929^2 - y2_2023929) / (time + epsilon)

Parameters
Ku = 10; Ur = 0.7; epsilon = 1e-06; M = 1; log_K_in = -0.346112; log_K_out = -0.346696; log_lambda_1 = -0.0460435; mu_2024018 = 0.5; y_2024018 = 0; y2_2024018 = 0; mu_2023929 = 0.5; y_2023929 = 0
y2_2023929 = 0